RAPSN (receptor-associated protein of the synapse)
Signalling relations curated in SPIKE. Organism: Homo sapiens.

- Interacts with: SIAH1 (IP) [PMID 16713569]; UBE2Z (Y2H) [PMID 19549727]; GORASP2 (IP) [PMID 16713569]; KLHL8 (IP) [PMID 16713569]; GRB2 (IP) [PMID 16189514]